Regulon: GosR2 regulon
Organism: Bifidobacterium longum subsp. infantis ATCC 15697
Source: RegPrecise 3
Regulator type: Transcription factor
Size: 6 genes in 3 operons
Method: comparative genomics reconstruction; positions are relative to the first gene's start codon
Biological process: Galactooligosaccharide utilization
Regulator family: LacI
Regulator locus tag: Blon_2415
Regulog: GosR2 - Bifidobacteriaceae

Regulated operons:
Operon Blon_2414-Blon_2413-Blon_2412-xylD
  Site: AGATTAAATCGGTTTAAAAC at -99 (score 6.3)
  Blon_2414: Galactooligosaccharide ABC transporter, substrate-binding component
  Blon_2413: Galactooligosaccharide ABC transporter, permease component
  Blon_2412: Galactooligosaccharide ABC transporter, permease component
  xylD (Blon_2411): endo-1,4-beta-xylanase
Operon gosR2
  Site: GCGTTAAACCGATTTAATTC at -130 (score 6.5)
  gosR2 (Blon_2415): Transcriptional regulator of galactooligosaccharide utilization, LacI family
Operon lacZ5
  Site: GAATTAAATCGGTTTAACGC at -165 (score 6.5)
  lacZ5 (Blon_2416): Beta-galactosidase (EC 3.2.1.23)
